Left side:
- tetradecanoyl-[ACP]: GENERIC:9648; reactive part O-(S-tetradecanoylpantetheine-4'-phosphoryl)-L-serine residue (CHEBI:78477)
- malonyl-[ACP]: GENERIC:9623; reactive part O-(S-malonylpantetheine-4'-phosphoryl)-L-serine residue (CHEBI:78449)
- H(+) [hydron]: CHEBI:15378; formula H, charge 1; SMILES [H+]
Right side:
- 3-oxohexadecanoyl-[ACP]: GENERIC:9649; reactive part O-(S-3-oxohexadecanoylpantetheine-4'-phosphoryl)-L-serine residue (CHEBI:78478)
- holo-[ACP]: GENERIC:9685; reactive part O-(pantetheine-4'-phosphoryl)-L-serine residue (CHEBI:64479)
- CO2 [carbon dioxide]: CHEBI:16526; formula CO2, charge 0; SMILES O=C=O
Reaction SMILES (left to right): *N[C@@H](COP(=O)([O-])OCC(C)(C)[C@@H](O)C(=O)NCCC(=O)NCCSC(=O)CCCCCCCCCCCCC)C(*)=O.*N[C@@H](COP(=O)([O-])OCC(C)(C)[C@@H](O)C(=O)NCCC(=O)NCCSC(=O)CC(=O)[O-])C(*)=O.[H+]>>*N[C@@H](COP(=O)([O-])OCC(C)(C)[C@@H](O)C(=O)NCCC(=O)NCCSC(=O)CC(=O)CCCCCCCCCCCCC)C(*)=O.*N[C@@H](COP(=O)([O-])OCC(C)(C)[C@@H](O)C(=O)NCCC(=O)NCCS)C(*)=O.O=C=O
Status: approved, chemically balanced.

Enzymes curated in Swiss-Prot (12 proteins, 8 organisms):
- Arabidopsis thaliana (Mouse-ear cress): KAS, 3-oxoacyl-[acyl-carrier-protein] synthase, mitochondrial (Q8L3X9; physiological direction left-to-right; experimental; PMID:28202596)
- Escherichia coli (strain K12): fabB, 3-oxoacyl-[acyl-carrier-protein] synthase 1 (P0A953; physiological direction left-to-right; experimental; PMID:8910376); fabF, 3-oxoacyl-[acyl-carrier-protein] synthase 2 (P0AAI5; physiological direction left-to-right; experimental; PMID:9013860)
- Homo sapiens (Human): FASN, Fatty acid synthase (P49327; physiological direction left-to-right; experimental; PMID:7567999, PMID:8962082, PMID:9356448); OXSM, 3-oxoacyl-[acyl-carrier-protein] synthase, mitochondrial (Q9NWU1; physiological direction left-to-right; experimental; PMID:15668256)
- Mus musculus (Mouse): Fasn, Fatty acid synthase (P19096; physiological direction left-to-right; experimental; PMID:31811668); Oxsm, 3-oxoacyl-[acyl-carrier-protein] synthase, mitochondrial (Q9D404; physiological direction left-to-right; by similarity)
- Bos taurus (Bovine): OXSM, 3-oxoacyl-[acyl-carrier-protein] synthase, mitochondrial (Q0VCA7; physiological direction left-to-right; by similarity); FASN, Fatty acid synthase (Q71SP7; physiological direction left-to-right; curator inference; PMID:16772574)
- Gallus gallus (Chicken): FASN, Fatty acid synthase (P12276; physiological direction left-to-right; by similarity)
- Rattus norvegicus (Rat): Fasn, Fatty acid synthase (P12785; physiological direction left-to-right; by similarity)
- Schizosaccharomyces pombe (strain 972 / ATCC 24843) (Fission yeast): SPBC887.13c, Putative 3-oxoacyl-[acyl-carrier-protein] synthase, mitochondrial (O94297; physiological direction left-to-right; by similarity)

Literature: PMID:7567999, PMID:15668256, PMID:9356448, PMID:8910376, PMID:8962082, PMID:9013860

These participants make up RHEA:41900: tetradecanoyl-[ACP] + malonyl-[ACP] + H(+) = 3-oxohexadecanoyl-[ACP] + holo-[ACP] + CO2
Gene Ontology function: GO:0004315 3-oxoacyl-[acyl-carrier-protein] synthase activity
Cross-references: EcoCyc RXN-9539; MetaCyc RXN-9539; KEGG R04968
Specific form of: a fatty acyl-[ACP] + malonyl-[ACP] + H(+) = a 3-oxoacyl-[ACP] + holo-[ACP] + CO2 (RHEA:22836)
